1,4-dihydroxy-2-naphthoate biosynthesis in Escherichia coli (strain K12 / DH10B)

Class: Quinol/quinone metabolism

Sub-pathway: 1,4-dihydroxy-2-naphthoate from chorismate
Step 2 of 7: 2-succinyl-5-enolpyruvyl-6-hydroxy-3-cyclohexene-1-carboxylate synthase, gene menD (ECDH10B_2425), UniProt B1X8X8, EC 2.2.1.9
  isochorismate + 2-oxoglutarate + H(+) = 5-enolpyruvoyl-6-hydroxy-2-succinyl-cyclohex-3-ene-1-carboxylate + CO2 [RHEA:25593]
  Cofactors: Mg(2+), Mn(2+), thiamine diphosphate
  Evidence for the pathway: by sequence model
Step 3 of 7: 2-succinyl-6-hydroxy-2,4-cyclohexadiene-1-carboxylate synthase, gene menH (ECDH10B_2424), UniProt B1X8X7, EC 4.2.99.20
  5-enolpyruvoyl-6-hydroxy-2-succinyl-cyclohex-3-ene-1-carboxylate = (1R,6R)-6-hydroxy-2-succinyl-cyclohexa-2,4-diene-1-carboxylate + pyruvate [RHEA:25597]
  Evidence for the pathway: by sequence model
Step 4 of 7: o-succinylbenzoate synthase, gene menC (ECDH10B_2422), UniProt B1X8X5, EC 4.2.1.113
  (1R,6R)-6-hydroxy-2-succinyl-cyclohexa-2,4-diene-1-carboxylate = 2-succinylbenzoate + H2O [RHEA:10196]
  Cofactors: a divalent metal cation
  Function: Converts 2-succinyl-6-hydroxy-2,4-cyclohexadiene-1-carboxylate (SHCHC) to 2-succinylbenzoate (OSB).
  Evidence for the pathway: by sequence model
